Organism: Homo sapiens
Source: HGNC, mainclass

Members (17):
- IKBKG, KAT5, KAT6A, KAT6B, KAT7, KAT8, L3MBTL1, LYAR, NANOS1, NANOS2, NANOS3, ZC2HC1A, ZC2HC1B, ZC2HC1C, ZFPM1, ZFPM2, ZNF475

Category: Zinc fingers C2HC-type